MNXR114408: reaction in the MetaNetX namespace

Reaction: aminopyrrolnitrin (MNXM10692) + 2 O2 (MNXM735438) + 2 NADPH (MNXM738702) = pyrrolnitrin (MNXM21422) + 2 NADP(+) (MNXM5) + 2 H2O (WATER)
Not balanced or not checked.
Compounds:
- aminopyrrolnitrin (MNXM10692; chebi:85786), C10H8Cl2N2, charge 0, SMILES NC1=C(C2=CNC=C2Cl)C=CC=C1Cl
- O2 (MNXM735438; chebi:15379), O2, charge 0, SMILES O=O
- NADPH (MNXM738702; chebi:57783), C21H26N7O17P3, charge -4, SMILES NC(=O)C1=CN([C@@H]2O[C@H](COP(=O)([O-])OP(=O)([O-])OC[C@H]3O[C@@H](N4C=NC5=C4N=CN=C5N)[C@H](OP(=O)([O-])[O-])[C@@H]3O)[C@@H](O)[C@H]2O)C=CC1
- pyrrolnitrin (MNXM21422; chebi:32079), C10H6Cl2N2O2, charge 0, SMILES O=[N+]([O-])C1=C(C2=CNC=C2Cl)C=CC=C1Cl
- NADP(+) (MNXM5; chebi:58349), C21H25N7O17P3, charge -3, SMILES NC(=O)C1=CC=C[N+]([C@@H]2O[C@H](COP(=O)([O-])OP(=O)([O-])OC[C@H]3O[C@@H](N4C=NC5=C4N=CN=C5N)[C@H](OP(=O)([O-])[O-])[C@@H]3O)[C@@H](O)[C@H]2O)=C1
- H2O (WATER; mnx:WATER), H2O, charge 0, SMILES [H]O[H]
EC numbers: 1.14.13.-

The same reaction in each source database:
- KEGG R11107: Aminopyrrolnitrin + 2 NADPH + 2 Oxygen + 2 H+ <=> Pyrrolnitrin + 2 NADP+ + 2 H2O
